Pathway figure: Example of the network module
Paper: Extraction of phylogenetic network modules from the metabolic network. Takuji Yamada, et al. BMC Bioinformatics. 2006;7:130-130. PMC1501048, F3

Caption: Example of the network module. This figure shows the lysine biosynthesis pathway. Enzymes surrounded by the solid lines represent parts of particular modules. The other gray colored enzymes correspond to singleton modules, which are those that contain only one enzyme. Lysine biosynthesis includes multiple modules, which also spread to the other map categories.
